3 reactions in ModelSEED biochemistry, ordered through shared intermediates.

1. UDP-glucose 4-epimerase (rxn00214): UDP-glucose <=> UDP-galactose. EC 5.1.3.2; dG'0 -0.7 +/- 0.0 kcal/mol (openTECR)
2. UDP-glucose epimerase (rxn27412): UDP-GLUCOSE <=> UDP-galactose. EC 5.1.3.2; dG'0 -0.7 +/- 0.0 kcal/mol (openTECR)
3. unnamed reaction (rxn45945): UDP-glucose <=> UDP-D-galactopyranose. EC 5.1.3.2; dG'0 -0.7 +/- 0.0 kcal/mol (openTECR)

The MetaCyc pathway above is UDP-α-D-galactose biosynthesis.
Classes: Galactose Degradation; UDP-sugar Biosynthesis; Interconversions; Detoxification; Cell Wall Biosynthesis; Sugar Nucleotide Biosynthesis; Sugar Degradation; Activation/Inactivation/Interconversion; Sugar Biosynthesis; Cell Structure Biosynthesis; Carbohydrate Degradation; Carbohydrate Biosynthesis; Degradation/Utilization/Assimilation
Contained in: UDP-α-D-galactofuranose biosynthesis; D-galactose detoxification; D-galactose degradation I (Leloir pathway); D-galactose degradation V (Leloir pathway); superpathway of UDP-glucose-derived O-antigen building blocks biosynthesis; stachyose degradation; UDP-sugars interconversion; colanic acid building blocks biosynthesis; mycolyl-arabinogalactan-peptidoglycan complex biosynthesis; superpathway of mycolyl-arabinogalactan-peptidoglycan complex biosynthesis